hanpo-GEM: Glycerophospholipid metabolism (part 3 of 3)
Organism: Ogataea polymorpha
271 reactions and 8 genes.

178. CL (1-16:0, 2-18:1, 3-16:1, 4-16:1) phospholipase (1-position), mitochondrial membrane, EC 3.5.1.-
   H2O + cardiolipin (1-16:0, 2-18:1, 3-16:1, 4-16:1) -> H+ + palmitate + monolysocardiolipin (2-18:1, 3-16:1, 4-16:1)  (mitochondrial membrane)
   Genes: Hanpo2_44972
   Evidence: PMID 22345606

179. MLCL (2-18:1, 3-16:1, 4-16:1):PC (1-16:0, 2-18:1) acyltransferase, mitochondrial membrane, EC 2.3.1.23
   monolysocardiolipin (2-18:1, 3-16:1, 4-16:1) + phosphatidylcholine (1-16:0, 2-18:1) <-> 1-acylglycerophosphocholine (16:0) + cardiolipin (1-18:1, 2-18:1, 3-16:1, 4-16:1)  (mitochondrial membrane)
   Genes: Hanpo2_17521
   Evidence: PMID 22345606

180. MLCL (2-18:1, 3-16:0, 4-16:1):PC (1-16:0, 2-18:1) acyltransferase, mitochondrial membrane, EC 2.3.1.23
   monolysocardiolipin (2-18:1, 3-16:0, 4-16:1) + phosphatidylcholine (1-16:0, 2-18:1) <-> 1-acylglycerophosphocholine (16:0) + cardiolipin (1-18:1, 2-18:1, 3-16:0, 4-16:1)  (mitochondrial membrane)
   Genes: Hanpo2_17521
   Evidence: PMID 22345606

181. MLCL (2-18:1, 3-18:0, 4-16:1):PC (1-16:0, 2-18:1) acyltransferase, mitochondrial membrane, EC 2.3.1.23
   monolysocardiolipin (2-18:1, 3-18:0, 4-16:1) + phosphatidylcholine (1-16:0, 2-18:1) <-> 1-acylglycerophosphocholine (16:0) + cardiolipin (1-18:1, 2-18:1, 3-18:0, 4-16:1)  (mitochondrial membrane)
   Genes: Hanpo2_17521
   Evidence: PMID 22345606

182. MLCL (2-18:1, 3-18:1, 4-16:1):PC (1-16:0, 2-18:1) acyltransferase, mitochondrial membrane, EC 2.3.1.23
   monolysocardiolipin (2-18:1, 3-18:1, 4-16:1) + phosphatidylcholine (1-16:0, 2-18:1) <-> 1-acylglycerophosphocholine (16:0) + cardiolipin (1-18:1, 2-18:1, 3-18:1, 4-16:1)  (mitochondrial membrane)
   Genes: Hanpo2_17521
   Evidence: PMID 22345606

183. MLCL (2-18:1, 3-16:0, 4-18:1):PC (1-16:0, 2-18:1) acyltransferase, mitochondrial membrane, EC 2.3.1.23
   monolysocardiolipin (2-18:1, 3-16:0, 4-18:1) + phosphatidylcholine (1-16:0, 2-18:1) <-> 1-acylglycerophosphocholine (16:0) + cardiolipin (1-18:1, 2-18:1, 3-16:0, 4-18:1)  (mitochondrial membrane)
   Genes: Hanpo2_17521
   Evidence: PMID 22345606

184. MLCL (2-18:1, 3-16:1, 4-18:1):PC (1-16:0, 2-18:1) acyltransferase, mitochondrial membrane, EC 2.3.1.23
   monolysocardiolipin (2-18:1, 3-16:1, 4-18:1) + phosphatidylcholine (1-16:0, 2-18:1) <-> 1-acylglycerophosphocholine (16:0) + cardiolipin (1-18:1, 2-18:1, 3-16:1, 4-18:1)  (mitochondrial membrane)
   Genes: Hanpo2_17521
   Evidence: PMID 22345606

185. MLCL (1-16:0, 2-16:1, 4-18:1):PC (1-16:0, 2-18:1) acyltransferase, mitochondrial membrane, EC 2.3.1.23
   monolysocardiolipin (1-16:0, 2-16:1, 4-18:1) + phosphatidylcholine (1-16:0, 2-18:1) <-> 1-acylglycerophosphocholine (16:0) + cardiolipin (1-16:0, 2-16:1, 3-18:1, 4-18:1)  (mitochondrial membrane)
   Genes: Hanpo2_17521
   Evidence: PMID 22345606

186. MLCL (1-16:1, 2-16:1, 4-18:1):PC (1-16:0, 2-18:1) acyltransferase, mitochondrial membrane, EC 2.3.1.23
   monolysocardiolipin (1-16:1, 2-16:1, 4-18:1) + phosphatidylcholine (1-16:0, 2-18:1) <-> 1-acylglycerophosphocholine (16:0) + cardiolipin (1-16:1, 2-16:1, 3-18:1, 4-18:1)  (mitochondrial membrane)
   Genes: Hanpo2_17521
   Evidence: PMID 22345606

187. MLCL (1-18:0, 2-16:1, 4-18:1):PC (1-16:0, 2-18:1) acyltransferase, mitochondrial membrane, EC 2.3.1.23
   monolysocardiolipin (1-18:0, 2-16:1, 4-18:1) + phosphatidylcholine (1-16:0, 2-18:1) <-> 1-acylglycerophosphocholine (16:0) + cardiolipin (1-18:0, 2-16:1, 3-18:1, 4-18:1)  (mitochondrial membrane)
   Genes: Hanpo2_17521
   Evidence: PMID 22345606

188. MLCL (1-18:1, 2-16:1, 4-18:1):PC (1-16:0, 2-18:1) acyltransferase, mitochondrial membrane, EC 2.3.1.23
   monolysocardiolipin (1-18:1, 2-16:1, 4-18:1) + phosphatidylcholine (1-16:0, 2-18:1) <-> 1-acylglycerophosphocholine (16:0) + cardiolipin (1-18:1, 2-16:1, 3-18:1, 4-18:1)  (mitochondrial membrane)
   Genes: Hanpo2_17521
   Evidence: PMID 22345606

189. MLCL (1-16:0, 2-18:1, 4-16:1):PC (1-16:0, 2-16:1) acyltransferase, mitochondrial membrane, EC 2.3.1.23
   monolysocardiolipin (1-16:0, 2-18:1, 4-16:1) + phosphatidylcholine (1-16:0, 2-16:1) <-> cardiolipin (1-16:0, 2-18:1, 3-16:1, 4-16:1) + 1-acylglycerophosphocholine (16:0)  (mitochondrial membrane)
   Genes: Hanpo2_17521
   Evidence: PMID 22345606

190. MLCL (1-16:0, 2-18:1, 4-16:1):PC (1-16:1, 2-16:1) acyltransferase, mitochondrial membrane, EC 2.3.1.23
   monolysocardiolipin (1-16:0, 2-18:1, 4-16:1) + phosphatidylcholine (1-16:1, 2-16:1) <-> cardiolipin (1-16:0, 2-18:1, 3-16:1, 4-16:1) + 1-acylglycerophosphocholine (16:1)  (mitochondrial membrane)
   Genes: Hanpo2_17521
   Evidence: PMID 22345606

191. MLCL (1-16:0, 2-18:1, 4-16:1):PC (1-18:1, 2-16:1) acyltransferase, mitochondrial membrane, EC 2.3.1.23
   monolysocardiolipin (1-16:0, 2-18:1, 4-16:1) + phosphatidylcholine (1-18:1, 2-16:1) <-> cardiolipin (1-16:0, 2-18:1, 3-16:1, 4-16:1) + 1-acylglycerophosphocholine (18:1)  (mitochondrial membrane)
   Genes: Hanpo2_17521
   Evidence: PMID 22345606

192. MLCL (1-18:0, 2-16:1, 4-18:1):PC (1-18:1, 2-18:1) acyltransferase, mitochondrial membrane, EC 2.3.1.23
   monolysocardiolipin (1-18:0, 2-16:1, 4-18:1) + phosphatidylcholine (1-18:1, 2-18:1) <-> 1-acylglycerophosphocholine (18:1) + cardiolipin (1-18:0, 2-16:1, 3-18:1, 4-18:1)  (mitochondrial membrane)
   Genes: Hanpo2_17521
   Evidence: PMID 22345606

193. MLCL (1-18:1, 2-16:1, 4-18:1):PC (1-18:1, 2-18:1) acyltransferase, mitochondrial membrane, EC 2.3.1.23
   monolysocardiolipin (1-18:1, 2-16:1, 4-18:1) + phosphatidylcholine (1-18:1, 2-18:1) <-> 1-acylglycerophosphocholine (18:1) + cardiolipin (1-18:1, 2-16:1, 3-18:1, 4-18:1)  (mitochondrial membrane)
   Genes: Hanpo2_17521
   Evidence: PMID 22345606

194. MLCL (1-16:0, 2-18:1, 4-16:1):PC (1-18:1, 2-18:1) acyltransferase, mitochondrial membrane, EC 2.3.1.23
   monolysocardiolipin (1-16:0, 2-18:1, 4-16:1) + phosphatidylcholine (1-18:1, 2-18:1) <-> cardiolipin (1-16:0, 2-18:1, 3-18:1, 4-16:1) + 1-acylglycerophosphocholine (18:1)  (mitochondrial membrane)
   Genes: Hanpo2_17521
   Evidence: PMID 22345606

195. CL (1-16:0, 2-18:1, 3-18:1, 4-16:1) phospholipase (1-position), mitochondrial membrane, EC 3.5.1.-
   H2O + cardiolipin (1-16:0, 2-18:1, 3-18:1, 4-16:1) -> H+ + palmitate + monolysocardiolipin (2-18:1, 3-18:1, 4-16:1)  (mitochondrial membrane)
   Genes: Hanpo2_44972
   Evidence: PMID 22345606

196. MLCL (1-16:0, 2-18:1, 4-16:1):PC (1-16:0, 2-18:1) acyltransferase, mitochondrial membrane, EC 2.3.1.23
   monolysocardiolipin (1-16:0, 2-18:1, 4-16:1) + phosphatidylcholine (1-16:0, 2-18:1) <-> cardiolipin (1-16:0, 2-18:1, 3-18:1, 4-16:1) + 1-acylglycerophosphocholine (16:0)  (mitochondrial membrane)
   Genes: Hanpo2_17521
   Evidence: PMID 22345606

197. MLCL (1-16:0, 2-18:1, 4-16:1):PC (1-16:1, 2-18:1) acyltransferase, mitochondrial membrane, EC 2.3.1.23
   monolysocardiolipin (1-16:0, 2-18:1, 4-16:1) + phosphatidylcholine (1-16:1, 2-18:1) <-> cardiolipin (1-16:0, 2-18:1, 3-18:1, 4-16:1) + 1-acylglycerophosphocholine (16:1)  (mitochondrial membrane)
   Genes: Hanpo2_17521
   Evidence: PMID 22345606

198. MLCL (1-16:0, 2-18:1, 4-16:1):PC (1-18:0, 2-18:1) acyltransferase, mitochondrial membrane, EC 2.3.1.23
   monolysocardiolipin (1-16:0, 2-18:1, 4-16:1) + phosphatidylcholine (1-18:0, 2-18:1) <-> cardiolipin (1-16:0, 2-18:1, 3-18:1, 4-16:1) + 1-acylglycerophosphocholine (18:0)  (mitochondrial membrane)
   Genes: Hanpo2_17521
   Evidence: PMID 22345606

199. MLCL (1-16:0, 2-18:1, 4-18:1):PC (1-18:0, 2-16:1) acyltransferase, mitochondrial membrane, EC 2.3.1.23
   monolysocardiolipin (1-16:0, 2-18:1, 4-18:1) + phosphatidylcholine (1-18:0, 2-16:1) <-> cardiolipin (1-16:0, 2-18:1, 3-16:1, 4-18:1) + 1-acylglycerophosphocholine (18:0)  (mitochondrial membrane)
   Genes: Hanpo2_17521
   Evidence: PMID 22345606

200. CL (1-16:0, 2-18:1, 3-16:1, 4-18:1) phospholipase (1-position), mitochondrial membrane, EC 3.5.1.-
   H2O + cardiolipin (1-16:0, 2-18:1, 3-16:1, 4-18:1) -> H+ + palmitate + monolysocardiolipin (2-18:1, 3-16:1, 4-18:1)  (mitochondrial membrane)
   Genes: Hanpo2_44972
   Evidence: PMID 22345606

201. MLCL (2-18:1, 3-16:1, 4-18:1):PC (1-16:1, 2-18:1) acyltransferase, mitochondrial membrane, EC 2.3.1.23
   monolysocardiolipin (2-18:1, 3-16:1, 4-18:1) + phosphatidylcholine (1-16:1, 2-18:1) <-> 1-acylglycerophosphocholine (16:1) + cardiolipin (1-18:1, 2-18:1, 3-16:1, 4-18:1)  (mitochondrial membrane)
   Genes: Hanpo2_17521
   Evidence: PMID 22345606

202. MLCL (2-18:1, 3-16:0, 4-18:1):PC (1-16:1, 2-18:1) acyltransferase, mitochondrial membrane, EC 2.3.1.23
   monolysocardiolipin (2-18:1, 3-16:0, 4-18:1) + phosphatidylcholine (1-16:1, 2-18:1) <-> 1-acylglycerophosphocholine (16:1) + cardiolipin (1-18:1, 2-18:1, 3-16:0, 4-18:1)  (mitochondrial membrane)
   Genes: Hanpo2_17521
   Evidence: PMID 22345606

203. MLCL (1-16:0, 2-16:1, 4-18:1):PC (1-16:1, 2-18:1) acyltransferase, mitochondrial membrane, EC 2.3.1.23
   monolysocardiolipin (1-16:0, 2-16:1, 4-18:1) + phosphatidylcholine (1-16:1, 2-18:1) <-> 1-acylglycerophosphocholine (16:1) + cardiolipin (1-16:0, 2-16:1, 3-18:1, 4-18:1)  (mitochondrial membrane)
   Genes: Hanpo2_17521
   Evidence: PMID 22345606

204. MLCL (1-16:1, 2-16:1, 4-18:1):PC (1-16:1, 2-18:1) acyltransferase, mitochondrial membrane, EC 2.3.1.23
   monolysocardiolipin (1-16:1, 2-16:1, 4-18:1) + phosphatidylcholine (1-16:1, 2-18:1) <-> 1-acylglycerophosphocholine (16:1) + cardiolipin (1-16:1, 2-16:1, 3-18:1, 4-18:1)  (mitochondrial membrane)
   Genes: Hanpo2_17521
   Evidence: PMID 22345606

205. MLCL (1-18:0, 2-16:1, 4-18:1):PC (1-16:1, 2-18:1) acyltransferase, mitochondrial membrane, EC 2.3.1.23
   monolysocardiolipin (1-18:0, 2-16:1, 4-18:1) + phosphatidylcholine (1-16:1, 2-18:1) <-> 1-acylglycerophosphocholine (16:1) + cardiolipin (1-18:0, 2-16:1, 3-18:1, 4-18:1)  (mitochondrial membrane)
   Genes: Hanpo2_17521
   Evidence: PMID 22345606

206. MLCL (1-18:1, 2-16:1, 4-18:1):PC (1-16:1, 2-18:1) acyltransferase, mitochondrial membrane, EC 2.3.1.23
   monolysocardiolipin (1-18:1, 2-16:1, 4-18:1) + phosphatidylcholine (1-16:1, 2-18:1) <-> 1-acylglycerophosphocholine (16:1) + cardiolipin (1-18:1, 2-16:1, 3-18:1, 4-18:1)  (mitochondrial membrane)
   Genes: Hanpo2_17521
   Evidence: PMID 22345606

207. MLCL (1-16:0, 2-18:1, 4-18:1):PC (1-16:1, 2-16:1) acyltransferase, mitochondrial membrane, EC 2.3.1.23
   monolysocardiolipin (1-16:0, 2-18:1, 4-18:1) + phosphatidylcholine (1-16:1, 2-16:1) <-> cardiolipin (1-16:0, 2-18:1, 3-16:1, 4-18:1) + 1-acylglycerophosphocholine (16:1)  (mitochondrial membrane)
   Genes: Hanpo2_17521
   Evidence: PMID 22345606

208. MLCL (1-16:0, 2-18:1, 4-18:1):PC (1-16:0, 2-16:1) acyltransferase, mitochondrial membrane, EC 2.3.1.23
   monolysocardiolipin (1-16:0, 2-18:1, 4-18:1) + phosphatidylcholine (1-16:0, 2-16:1) <-> cardiolipin (1-16:0, 2-18:1, 3-16:1, 4-18:1) + 1-acylglycerophosphocholine (16:0)  (mitochondrial membrane)
   Genes: Hanpo2_17521
   Evidence: PMID 22345606

209. MLCL (1-16:0, 2-18:1, 4-18:1):PC (1-18:1, 2-16:1) acyltransferase, mitochondrial membrane, EC 2.3.1.23
   monolysocardiolipin (1-16:0, 2-18:1, 4-18:1) + phosphatidylcholine (1-18:1, 2-16:1) <-> cardiolipin (1-16:0, 2-18:1, 3-16:1, 4-18:1) + 1-acylglycerophosphocholine (18:1)  (mitochondrial membrane)
   Genes: Hanpo2_17521
   Evidence: PMID 22345606

210. MLCL (1-16:0, 2-18:1, 4-18:1):PC (1-18:1, 2-18:1) acyltransferase, mitochondrial membrane, EC 2.3.1.23
   monolysocardiolipin (1-16:0, 2-18:1, 4-18:1) + phosphatidylcholine (1-18:1, 2-18:1) <-> 1-acylglycerophosphocholine (18:1) + cardiolipin (1-16:0, 2-18:1, 3-18:1, 4-18:1)  (mitochondrial membrane)
   Genes: Hanpo2_17521
   Evidence: PMID 22345606

211. MLCL (1-16:1, 2-18:1, 4-18:1):PC (1-18:1, 2-18:1) acyltransferase, mitochondrial membrane, EC 2.3.1.23
   monolysocardiolipin (1-16:1, 2-18:1, 4-18:1) + phosphatidylcholine (1-18:1, 2-18:1) <-> 1-acylglycerophosphocholine (18:1) + cardiolipin (1-16:1, 2-18:1, 3-18:1, 4-18:1)  (mitochondrial membrane)
   Genes: Hanpo2_17521
   Evidence: PMID 22345606

212. MLCL (1-16:1, 2-18:1, 4-18:1):PC (1-16:0, 2-18:1) acyltransferase, mitochondrial membrane, EC 2.3.1.23
   monolysocardiolipin (1-16:1, 2-18:1, 4-18:1) + phosphatidylcholine (1-16:0, 2-18:1) <-> 1-acylglycerophosphocholine (16:0) + cardiolipin (1-16:1, 2-18:1, 3-18:1, 4-18:1)  (mitochondrial membrane)
   Genes: Hanpo2_17521
   Evidence: PMID 22345606

213. MLCL (1-16:0, 2-18:1, 4-18:1):PC (1-16:0, 2-18:1) acyltransferase, mitochondrial membrane, EC 2.3.1.23
   monolysocardiolipin (1-16:0, 2-18:1, 4-18:1) + phosphatidylcholine (1-16:0, 2-18:1) <-> 1-acylglycerophosphocholine (16:0) + cardiolipin (1-16:0, 2-18:1, 3-18:1, 4-18:1)  (mitochondrial membrane)
   Genes: Hanpo2_17521
   Evidence: PMID 22345606

214. MLCL (1-16:0, 2-18:1, 4-18:1):PC (1-16:1, 2-18:1) acyltransferase, mitochondrial membrane, EC 2.3.1.23
   monolysocardiolipin (1-16:0, 2-18:1, 4-18:1) + phosphatidylcholine (1-16:1, 2-18:1) <-> 1-acylglycerophosphocholine (16:1) + cardiolipin (1-16:0, 2-18:1, 3-18:1, 4-18:1)  (mitochondrial membrane)
   Genes: Hanpo2_17521
   Evidence: PMID 22345606

215. MLCL (1-16:1, 2-18:1, 4-18:1):PC (1-16:1, 2-18:1) acyltransferase, mitochondrial membrane, EC 2.3.1.23
   monolysocardiolipin (1-16:1, 2-18:1, 4-18:1) + phosphatidylcholine (1-16:1, 2-18:1) <-> 1-acylglycerophosphocholine (16:1) + cardiolipin (1-16:1, 2-18:1, 3-18:1, 4-18:1)  (mitochondrial membrane)
   Genes: Hanpo2_17521
   Evidence: PMID 22345606

216. MLCL (1-16:1, 2-18:1, 4-18:1):PC (1-18:0, 2-18:1) acyltransferase, mitochondrial membrane, EC 2.3.1.23
   monolysocardiolipin (1-16:1, 2-18:1, 4-18:1) + phosphatidylcholine (1-18:0, 2-18:1) <-> 1-acylglycerophosphocholine (18:0) + cardiolipin (1-16:1, 2-18:1, 3-18:1, 4-18:1)  (mitochondrial membrane)
   Genes: Hanpo2_17521
   Evidence: PMID 22345606

217. MLCL (1-16:0, 2-18:1, 4-18:1):PC (1-18:0, 2-18:1) acyltransferase, mitochondrial membrane, EC 2.3.1.23
   monolysocardiolipin (1-16:0, 2-18:1, 4-18:1) + phosphatidylcholine (1-18:0, 2-18:1) <-> 1-acylglycerophosphocholine (18:0) + cardiolipin (1-16:0, 2-18:1, 3-18:1, 4-18:1)  (mitochondrial membrane)
   Genes: Hanpo2_17521
   Evidence: PMID 22345606

218. CL (1-16:0, 2-16:1, 3-16:0, 4-16:1) phospholipase (3-position), mitochondrial membrane, EC 3.5.1.-
   H2O + cardiolipin (1-16:0, 2-16:1, 3-16:0, 4-16:1) -> H+ + palmitate + monolysocardiolipin (1-16:0, 2-16:1, 4-16:1)  (mitochondrial membrane)
   Genes: Hanpo2_44972
   Evidence: PMID 22345606

219. CL synthase (1-16:0, 2-16:1, 3-16:1, 4-16:1), mitochondrial membrane, EC 2.7.8.41
   CDP-diacylglycerol (1-16:0, 2-16:1) + phosphatidylglycerol (1-16:1, 2-16:1) -> H+ + CMP + cardiolipin (1-16:0, 2-16:1, 3-16:1, 4-16:1)  (mitochondrial membrane)
   Genes: Hanpo2_97158
   Evidence: PMID 22345606

220. CL synthase (1-16:0, 2-16:1, 3-18:0, 4-16:1), mitochondrial membrane, EC 2.7.8.41
   CDP-diacylglycerol (1-16:0, 2-16:1) + phosphatidylglycerol (1-18:0, 2-16:1) -> H+ + CMP + cardiolipin (1-16:0, 2-16:1, 3-18:0, 4-16:1)  (mitochondrial membrane)
   Genes: Hanpo2_97158
   Evidence: PMID 22345606

221. CL (1-16:0, 2-16:1, 3-18:0, 4-16:1) phospholipase (1-position), mitochondrial membrane, EC 3.5.1.-
   H2O + cardiolipin (1-16:0, 2-16:1, 3-18:0, 4-16:1) -> H+ + palmitate + monolysocardiolipin (2-16:1, 3-18:0, 4-16:1)  (mitochondrial membrane)
   Genes: Hanpo2_44972
   Evidence: PMID 22345606

222. CL (1-16:0, 2-16:1, 3-18:0, 4-16:1) phospholipase (3-position), mitochondrial membrane, EC 3.5.1.-
   H2O + cardiolipin (1-16:0, 2-16:1, 3-18:0, 4-16:1) -> H+ + stearate + monolysocardiolipin (1-16:0, 2-16:1, 4-16:1)  (mitochondrial membrane)
   Genes: Hanpo2_44972
   Evidence: PMID 22345606

223. CL synthase (1-16:0, 2-16:1, 3-18:1, 4-16:1), mitochondrial membrane, EC 2.7.8.41
   CDP-diacylglycerol (1-16:0, 2-16:1) + phosphatidylglycerol (1-18:1, 2-16:1) -> H+ + CMP + cardiolipin (1-16:0, 2-16:1, 3-18:1, 4-16:1)  (mitochondrial membrane)
   Genes: Hanpo2_97158
   Evidence: PMID 22345606

224. CL synthase (1-16:0, 2-16:1, 3-16:0, 4-18:1), mitochondrial membrane, EC 2.7.8.41
   CDP-diacylglycerol (1-16:0, 2-16:1) + phosphatidylglycerol (1-16:0, 2-18:1) -> H+ + CMP + cardiolipin (1-16:0, 2-16:1, 3-16:0, 4-18:1)  (mitochondrial membrane)
   Genes: Hanpo2_97158
   Evidence: PMID 22345606

225. CL (1-16:0, 2-16:1, 3-16:0, 4-18:1) phospholipase (1-position), mitochondrial membrane, EC 3.5.1.-
   H2O + cardiolipin (1-16:0, 2-16:1, 3-16:0, 4-18:1) -> H+ + palmitate + monolysocardiolipin (2-16:1, 3-16:0, 4-18:1)  (mitochondrial membrane)
   Genes: Hanpo2_44972
   Evidence: PMID 22345606

226. CL (1-16:0, 2-16:1, 3-16:0, 4-18:1) phospholipase (3-position), mitochondrial membrane, EC 3.5.1.-
   H2O + cardiolipin (1-16:0, 2-16:1, 3-16:0, 4-18:1) -> H+ + palmitate + monolysocardiolipin (1-16:0, 2-16:1, 4-18:1)  (mitochondrial membrane)
   Genes: Hanpo2_44972
   Evidence: PMID 22345606

227. CL synthase (1-16:0, 2-16:1, 3-16:1, 4-18:1), mitochondrial membrane, EC 2.7.8.41
   CDP-diacylglycerol (1-16:0, 2-16:1) + phosphatidylglycerol (1-16:1, 2-18:1) -> H+ + CMP + cardiolipin (1-16:0, 2-16:1, 3-16:1, 4-18:1)  (mitochondrial membrane)
   Genes: Hanpo2_97158
   Evidence: PMID 22345606

228. CL synthase (1-16:1, 2-16:1, 3-16:0, 4-16:1), mitochondrial membrane, EC 2.7.8.41
   CDP-diacylglycerol (1-16:1, 2-16:1) + phosphatidylglycerol (1-16:0, 2-16:1) -> H+ + CMP + cardiolipin (1-16:1, 2-16:1, 3-16:0, 4-16:1)  (mitochondrial membrane)
   Genes: Hanpo2_97158
   Evidence: PMID 22345606

229. CL synthase (1-16:1, 2-16:1, 3-16:1, 4-16:1), mitochondrial membrane, EC 2.7.8.41
   CDP-diacylglycerol (1-16:1, 2-16:1) + phosphatidylglycerol (1-16:1, 2-16:1) -> H+ + CMP + cardiolipin (1-16:1, 2-16:1, 3-16:1, 4-16:1)  (mitochondrial membrane)
   Genes: Hanpo2_97158
   Evidence: PMID 22345606

230. CL synthase (1-16:1, 2-16:1, 3-18:0, 4-16:1), mitochondrial membrane, EC 2.7.8.41
   CDP-diacylglycerol (1-16:1, 2-16:1) + phosphatidylglycerol (1-18:0, 2-16:1) -> H+ + CMP + cardiolipin (1-16:1, 2-16:1, 3-18:0, 4-16:1)  (mitochondrial membrane)
   Genes: Hanpo2_97158
   Evidence: PMID 22345606

231. CL synthase (1-16:1, 2-16:1, 3-18:1, 4-16:1), mitochondrial membrane, EC 2.7.8.41
   CDP-diacylglycerol (1-16:1, 2-16:1) + phosphatidylglycerol (1-18:1, 2-16:1) -> H+ + CMP + cardiolipin (1-16:1, 2-16:1, 3-18:1, 4-16:1)  (mitochondrial membrane)
   Genes: Hanpo2_97158
   Evidence: PMID 22345606

232. CL synthase (1-16:1, 2-16:1, 3-16:0, 4-18:1), mitochondrial membrane, EC 2.7.8.41
   CDP-diacylglycerol (1-16:1, 2-16:1) + phosphatidylglycerol (1-16:0, 2-18:1) -> H+ + CMP + cardiolipin (1-16:1, 2-16:1, 3-16:0, 4-18:1)  (mitochondrial membrane)
   Genes: Hanpo2_97158
   Evidence: PMID 22345606

233. CL synthase (1-16:1, 2-16:1, 3-16:1, 4-18:1), mitochondrial membrane, EC 2.7.8.41
   CDP-diacylglycerol (1-16:1, 2-16:1) + phosphatidylglycerol (1-16:1, 2-18:1) -> H+ + CMP + cardiolipin (1-16:1, 2-16:1, 3-16:1, 4-18:1)  (mitochondrial membrane)
   Genes: Hanpo2_97158
   Evidence: PMID 22345606

234. CL synthase (1-18:0, 2-16:1, 3-16:0, 4-16:1), mitochondrial membrane, EC 2.7.8.41
   CDP-diacylglycerol (1-18:0, 2-16:1) + phosphatidylglycerol (1-16:0, 2-16:1) -> H+ + CMP + cardiolipin (1-18:0, 2-16:1, 3-16:0, 4-16:1)  (mitochondrial membrane)
   Genes: Hanpo2_97158
   Evidence: PMID 22345606

235. CL (1-18:0, 2-16:1, 3-16:0, 4-16:1) phospholipase (1-position), mitochondrial membrane, EC 3.5.1.-
   H2O + cardiolipin (1-18:0, 2-16:1, 3-16:0, 4-16:1) -> H+ + monolysocardiolipin (2-16:1, 3-16:0, 4-16:1) + stearate  (mitochondrial membrane)
   Genes: Hanpo2_44972
   Evidence: PMID 22345606

236. CL (1-18:0, 2-16:1, 3-16:0, 4-16:1) phospholipase (3-position), mitochondrial membrane, EC 3.5.1.-
   H2O + cardiolipin (1-18:0, 2-16:1, 3-16:0, 4-16:1) -> H+ + palmitate + monolysocardiolipin (1-18:0, 2-16:1, 4-16:1)  (mitochondrial membrane)
   Genes: Hanpo2_44972
   Evidence: PMID 22345606

237. CL synthase (1-18:0, 2-16:1, 3-16:1, 4-16:1), mitochondrial membrane, EC 2.7.8.41
   CDP-diacylglycerol (1-18:0, 2-16:1) + phosphatidylglycerol (1-16:1, 2-16:1) -> H+ + CMP + cardiolipin (1-18:0, 2-16:1, 3-16:1, 4-16:1)  (mitochondrial membrane)
   Genes: Hanpo2_97158
   Evidence: PMID 22345606

238. CL synthase (1-18:0, 2-16:1, 3-18:0, 4-16:1), mitochondrial membrane, EC 2.7.8.41
   CDP-diacylglycerol (1-18:0, 2-16:1) + phosphatidylglycerol (1-18:0, 2-16:1) -> H+ + CMP + cardiolipin (1-18:0, 2-16:1, 3-18:0, 4-16:1)  (mitochondrial membrane)
   Genes: Hanpo2_97158
   Evidence: PMID 22345606

239. CL (1-18:0, 2-16:1, 3-18:0, 4-16:1) phospholipase (1-position), mitochondrial membrane, EC 3.5.1.-
   H2O + cardiolipin (1-18:0, 2-16:1, 3-18:0, 4-16:1) -> H+ + monolysocardiolipin (2-16:1, 3-18:0, 4-16:1) + stearate  (mitochondrial membrane)
   Genes: Hanpo2_44972
   Evidence: PMID 22345606

240. CL (1-18:0, 2-16:1, 3-18:0, 4-16:1) phospholipase (3-position), mitochondrial membrane, EC 3.5.1.-
   H2O + cardiolipin (1-18:0, 2-16:1, 3-18:0, 4-16:1) -> H+ + stearate + monolysocardiolipin (1-18:0, 2-16:1, 4-16:1)  (mitochondrial membrane)
   Genes: Hanpo2_44972
   Evidence: PMID 22345606

241. CL synthase (1-18:0, 2-16:1, 3-18:1, 4-16:1), mitochondrial membrane, EC 2.7.8.41
   CDP-diacylglycerol (1-18:0, 2-16:1) + phosphatidylglycerol (1-18:1, 2-16:1) -> H+ + CMP + cardiolipin (1-18:0, 2-16:1, 3-18:1, 4-16:1)  (mitochondrial membrane)
   Genes: Hanpo2_97158
   Evidence: PMID 22345606

242. CL synthase (1-18:0, 2-16:1, 3-16:0, 4-18:1), mitochondrial membrane, EC 2.7.8.41
   CDP-diacylglycerol (1-18:0, 2-16:1) + phosphatidylglycerol (1-16:0, 2-18:1) -> H+ + CMP + cardiolipin (1-18:0, 2-16:1, 3-16:0, 4-18:1)  (mitochondrial membrane)
   Genes: Hanpo2_97158
   Evidence: PMID 22345606

243. CL (1-18:0, 2-16:1, 3-16:0, 4-18:1) phospholipase (1-position), mitochondrial membrane, EC 3.5.1.-
   H2O + cardiolipin (1-18:0, 2-16:1, 3-16:0, 4-18:1) -> H+ + monolysocardiolipin (2-16:1, 3-16:0, 4-18:1) + stearate  (mitochondrial membrane)
   Genes: Hanpo2_44972
   Evidence: PMID 22345606

244. CL (1-18:0, 2-16:1, 3-16:0, 4-18:1) phospholipase (3-position), mitochondrial membrane, EC 3.5.1.-
   H2O + cardiolipin (1-18:0, 2-16:1, 3-16:0, 4-18:1) -> H+ + palmitate + monolysocardiolipin (1-18:0, 2-16:1, 4-18:1)  (mitochondrial membrane)
   Genes: Hanpo2_44972
   Evidence: PMID 22345606

245. CL synthase (1-18:0, 2-16:1, 3-16:1, 4-18:1), mitochondrial membrane, EC 2.7.8.41
   CDP-diacylglycerol (1-18:0, 2-16:1) + phosphatidylglycerol (1-16:1, 2-18:1) -> H+ + CMP + cardiolipin (1-18:0, 2-16:1, 3-16:1, 4-18:1)  (mitochondrial membrane)
   Genes: Hanpo2_97158
   Evidence: PMID 22345606

246. CL synthase (1-18:1, 2-16:1, 3-16:0, 4-16:1), mitochondrial membrane, EC 2.7.8.41
   CDP-diacylglycerol (1-18:1, 2-16:1) + phosphatidylglycerol (1-16:0, 2-16:1) -> H+ + CMP + cardiolipin (1-18:1, 2-16:1, 3-16:0, 4-16:1)  (mitochondrial membrane)
   Genes: Hanpo2_97158
   Evidence: PMID 22345606

247. CL synthase (1-18:1, 2-16:1, 3-16:1, 4-16:1), mitochondrial membrane, EC 2.7.8.41
   CDP-diacylglycerol (1-18:1, 2-16:1) + phosphatidylglycerol (1-16:1, 2-16:1) -> H+ + CMP + cardiolipin (1-18:1, 2-16:1, 3-16:1, 4-16:1)  (mitochondrial membrane)
   Genes: Hanpo2_97158
   Evidence: PMID 22345606

248. CL synthase (1-18:1, 2-16:1, 3-18:0, 4-16:1), mitochondrial membrane, EC 2.7.8.41
   CDP-diacylglycerol (1-18:1, 2-16:1) + phosphatidylglycerol (1-18:0, 2-16:1) -> H+ + CMP + cardiolipin (1-18:1, 2-16:1, 3-18:0, 4-16:1)  (mitochondrial membrane)
   Genes: Hanpo2_97158
   Evidence: PMID 22345606

249. CL synthase (1-18:1, 2-16:1, 3-18:1, 4-16:1), mitochondrial membrane, EC 2.7.8.41
   CDP-diacylglycerol (1-18:1, 2-16:1) + phosphatidylglycerol (1-18:1, 2-16:1) -> H+ + CMP + cardiolipin (1-18:1, 2-16:1, 3-18:1, 4-16:1)  (mitochondrial membrane)
   Genes: Hanpo2_97158
   Evidence: PMID 22345606

250. CL synthase (1-18:1, 2-16:1, 3-16:0, 4-18:1), mitochondrial membrane, EC 2.7.8.41
   CDP-diacylglycerol (1-18:1, 2-16:1) + phosphatidylglycerol (1-16:0, 2-18:1) -> H+ + CMP + cardiolipin (1-18:1, 2-16:1, 3-16:0, 4-18:1)  (mitochondrial membrane)
   Genes: Hanpo2_97158
   Evidence: PMID 22345606

251. CL synthase (1-18:1, 2-16:1, 3-16:1, 4-18:1), mitochondrial membrane, EC 2.7.8.41
   CDP-diacylglycerol (1-18:1, 2-16:1) + phosphatidylglycerol (1-16:1, 2-18:1) -> H+ + CMP + cardiolipin (1-18:1, 2-16:1, 3-16:1, 4-18:1)  (mitochondrial membrane)
   Genes: Hanpo2_97158
   Evidence: PMID 22345606

252. CL synthase (1-16:0, 2-18:1, 3-16:0, 4-16:1), mitochondrial membrane, EC 2.7.8.41
   CDP-diacylglycerol (1-16:0, 2-18:1) + phosphatidylglycerol (1-16:0, 2-16:1) -> H+ + CMP + cardiolipin (1-16:0, 2-18:1, 3-16:0, 4-16:1)  (mitochondrial membrane)
   Genes: Hanpo2_97158
   Evidence: PMID 22345606

253. CL (1-16:0, 2-18:1, 3-16:0, 4-16:1) phospholipase (1-position), mitochondrial membrane, EC 3.5.1.-
   H2O + cardiolipin (1-16:0, 2-18:1, 3-16:0, 4-16:1) -> H+ + palmitate + monolysocardiolipin (2-18:1, 3-16:0, 4-16:1)  (mitochondrial membrane)
   Genes: Hanpo2_44972
   Evidence: PMID 22345606

254. CL (1-16:0, 2-18:1, 3-16:0, 4-16:1) phospholipase (3-position), mitochondrial membrane, EC 3.5.1.-
   H2O + cardiolipin (1-16:0, 2-18:1, 3-16:0, 4-16:1) -> H+ + palmitate + monolysocardiolipin (1-16:0, 2-18:1, 4-16:1)  (mitochondrial membrane)
   Genes: Hanpo2_44972
   Evidence: PMID 22345606

255. CL synthase (1-16:0, 2-18:1, 3-16:1, 4-16:1), mitochondrial membrane, EC 2.7.8.41
   CDP-diacylglycerol (1-16:0, 2-18:1) + phosphatidylglycerol (1-16:1, 2-16:1) -> H+ + CMP + cardiolipin (1-16:0, 2-18:1, 3-16:1, 4-16:1)  (mitochondrial membrane)
   Genes: Hanpo2_97158
   Evidence: PMID 22345606

256. CL synthase (1-16:0, 2-18:1, 3-18:0, 4-16:1), mitochondrial membrane, EC 2.7.8.41
   CDP-diacylglycerol (1-16:0, 2-18:1) + phosphatidylglycerol (1-18:0, 2-16:1) -> H+ + CMP + cardiolipin (1-16:0, 2-18:1, 3-18:0, 4-16:1)  (mitochondrial membrane)
   Genes: Hanpo2_97158
   Evidence: PMID 22345606

257. CL (1-16:0, 2-18:1, 3-18:0, 4-16:1) phospholipase (1-position), mitochondrial membrane, EC 3.5.1.-
   H2O + cardiolipin (1-16:0, 2-18:1, 3-18:0, 4-16:1) -> H+ + palmitate + monolysocardiolipin (2-18:1, 3-18:0, 4-16:1)  (mitochondrial membrane)
   Genes: Hanpo2_44972
   Evidence: PMID 22345606

258. CL (1-16:0, 2-18:1, 3-18:0, 4-16:1) phospholipase (3-position), mitochondrial membrane, EC 3.5.1.-
   H2O + cardiolipin (1-16:0, 2-18:1, 3-18:0, 4-16:1) -> H+ + stearate + monolysocardiolipin (1-16:0, 2-18:1, 4-16:1)  (mitochondrial membrane)
   Genes: Hanpo2_44972
   Evidence: PMID 22345606

259. CL synthase (1-16:0, 2-18:1, 3-18:1, 4-16:1), mitochondrial membrane, EC 2.7.8.41
   CDP-diacylglycerol (1-16:0, 2-18:1) + phosphatidylglycerol (1-18:1, 2-16:1) -> H+ + CMP + cardiolipin (1-16:0, 2-18:1, 3-18:1, 4-16:1)  (mitochondrial membrane)
   Genes: Hanpo2_97158
   Evidence: PMID 22345606

260. CL synthase (1-16:0, 2-18:1, 3-16:0, 4-18:1), mitochondrial membrane, EC 2.7.8.41
   CDP-diacylglycerol (1-16:0, 2-18:1) + phosphatidylglycerol (1-16:0, 2-18:1) -> H+ + CMP + cardiolipin (1-16:0, 2-18:1, 3-16:0, 4-18:1)  (mitochondrial membrane)
   Genes: Hanpo2_97158
   Evidence: PMID 22345606

261. CL (1-16:0, 2-18:1, 3-16:0, 4-18:1) phospholipase (1-position), mitochondrial membrane, EC 3.5.1.-
   H2O + cardiolipin (1-16:0, 2-18:1, 3-16:0, 4-18:1) -> H+ + palmitate + monolysocardiolipin (2-18:1, 3-16:0, 4-18:1)  (mitochondrial membrane)
   Genes: Hanpo2_44972
   Evidence: PMID 22345606

262. CL (1-16:0, 2-18:1, 3-16:0, 4-18:1) phospholipase (3-position), mitochondrial membrane, EC 3.5.1.-
   H2O + cardiolipin (1-16:0, 2-18:1, 3-16:0, 4-18:1) -> H+ + palmitate + monolysocardiolipin (1-16:0, 2-18:1, 4-18:1)  (mitochondrial membrane)
   Genes: Hanpo2_44972
   Evidence: PMID 22345606

263. CL synthase (1-16:0, 2-18:1, 3-16:1, 4-18:1), mitochondrial membrane, EC 2.7.8.41
   CDP-diacylglycerol (1-16:0, 2-18:1) + phosphatidylglycerol (1-16:1, 2-18:1) -> H+ + CMP + cardiolipin (1-16:0, 2-18:1, 3-16:1, 4-18:1)  (mitochondrial membrane)
   Genes: Hanpo2_97158
   Evidence: PMID 22345606

264. CL synthase (1-16:1, 2-18:1, 3-16:0, 4-16:1), mitochondrial membrane, EC 2.7.8.41
   CDP-diacylglycerol (1-16:1, 2-18:1) + phosphatidylglycerol (1-16:0, 2-16:1) -> H+ + CMP + cardiolipin (1-16:1, 2-18:1, 3-16:0, 4-16:1)  (mitochondrial membrane)
   Genes: Hanpo2_97158
   Evidence: PMID 22345606

265. CL synthase (1-16:1, 2-18:1, 3-16:1, 4-16:1), mitochondrial membrane, EC 2.7.8.41
   CDP-diacylglycerol (1-16:1, 2-18:1) + phosphatidylglycerol (1-16:1, 2-16:1) -> H+ + CMP + cardiolipin (1-16:1, 2-18:1, 3-16:1, 4-16:1)  (mitochondrial membrane)
   Genes: Hanpo2_97158
   Evidence: PMID 22345606

266. CL synthase (1-16:1, 2-18:1, 3-18:0, 4-16:1), mitochondrial membrane, EC 2.7.8.41
   CDP-diacylglycerol (1-16:1, 2-18:1) + phosphatidylglycerol (1-18:0, 2-16:1) -> H+ + CMP + cardiolipin (1-16:1, 2-18:1, 3-18:0, 4-16:1)  (mitochondrial membrane)
   Genes: Hanpo2_97158
   Evidence: PMID 22345606

267. CL synthase (1-16:1, 2-18:1, 3-18:1, 4-16:1), mitochondrial membrane, EC 2.7.8.41
   CDP-diacylglycerol (1-16:1, 2-18:1) + phosphatidylglycerol (1-18:1, 2-16:1) -> H+ + CMP + cardiolipin (1-16:1, 2-18:1, 3-18:1, 4-16:1)  (mitochondrial membrane)
   Genes: Hanpo2_97158
   Evidence: PMID 22345606

268. CL synthase (1-16:1, 2-18:1, 3-16:0, 4-18:1), mitochondrial membrane, EC 2.7.8.41
   CDP-diacylglycerol (1-16:1, 2-18:1) + phosphatidylglycerol (1-16:0, 2-18:1) -> H+ + CMP + cardiolipin (1-16:1, 2-18:1, 3-16:0, 4-18:1)  (mitochondrial membrane)
   Genes: Hanpo2_97158
   Evidence: PMID 22345606

269. CL synthase (1-16:1, 2-18:1, 3-16:1, 4-18:1), mitochondrial membrane, EC 2.7.8.41
   CDP-diacylglycerol (1-16:1, 2-18:1) + phosphatidylglycerol (1-16:1, 2-18:1) -> H+ + CMP + cardiolipin (1-16:1, 2-18:1, 3-16:1, 4-18:1)  (mitochondrial membrane)
   Genes: Hanpo2_97158
   Evidence: PMID 22345606

270. glycerol-3-phosphate dehydrogenase (fad), EC 1.1.5.3
   FAD + glycerol 3-phosphate -> dihydroxyacetone phosphate + FADH2  (mitochondrion)
   Genes: Hanpo2_16889

271. glycerol-3-phosphate dehydrogenase (NAD), EC 1.1.1.8
   dihydroxyacetone phosphate + H+ + NADH -> glycerol 3-phosphate + NAD  (mitochondrion)
   Genes: Hanpo2_16566